# UMAD1
Organism: Homo sapiens
Identifier: C9J7I0
Protein name: UBAP1-MVB12-associated (UMA)-domain containing protein 1

Regulation collected from pathway and interaction resources:
- hsa-miR-873-3p targets the mRNA of UMAD1 [miRTarBase; PMID 33042427]

Intercellular roles and location: intracellular